linoleic acid
Type: metabolite

Targets:
FFA1 receptor [FFAR1] (agonist, full agonist, selective; pEC50 4.4-5.7; human; PMID 12496284, 12565875, 12629551)
FFA4 receptor [FFAR4] (agonist, full agonist; pEC50 5.9; human; PMID 16702987)
Hepatocyte nuclear factor-4-α [HNF4A] (agonist, full agonist, selective; human; PMID 19440305)
K2P10.1 [KCNK10] (activator; human; PMID 10880510)
Kv2.1 [KCNB1] (activator; pEC50 5.6; human; PMID 11546665)
Kv2.1 [KCNB1] (channel blocker; pIC50 5.1; human; PMID 11546665)
Peroxisome proliferator-activated receptor-γ [PPARG] (agonist, full agonist, non-selective; pKd 5.3; human; PMID 11301062, 14717706)
TRPM8 [TRPM8] (channel blocker, non-selective; human)